Organism: Homo sapiens
EC: 3.1.3.48
Location: Nucleus; Cytoplasm
General function: Involved in catalytic activity
Specific function: Tyrosine phosphatase that specifically dephosphorylates 'Tyr-142' of histone H2AX (H2AXY142ph). 'Tyr-142' phosphorylation of histone H2AX plays a central role in DNA repair and acts as a mark that distinguishes between apoptotic and repair responses to genotoxic stress. Promotes efficient DNA repair by dephosphorylating H2AX, promoting the recruitment of DNA repair complexes containing MDC1. Its function as histone phosphatase probably explains its role in transcription regulation during organogenesis. Coactivates SIX1. Seems to coactivate SIX2, SIX4 and SIX5. Together with SIX1 and DACH2 seem to be involved in myogenesis. May be involved in development of the eye. Interaction with GNAZ and GNAI2 prevents nuclear translocation and transcriptional activity.
Domains: Hydrolase (PF00702)

## Reactions
Protein tyrosine phosphate + Water = protein tyrosine + Phosphate (experimental data)

## Associated metabolites
Magnesium; Phosphate; Water

## Gene Ontology
Biological process: histone dephosphorylation; mesodermal cell fate specification; striated muscle tissue development; DNA repair; regulation of transcription, DNA-dependent; transcription, DNA-dependent; apoptotic process
Cellular component: nucleus; mitochondrion
Function: catalytic activity
Molecular function: magnesium ion binding; protein tyrosine phosphatase activity
Process: multicellular organismal process; multicellular organismal development; metabolic process

## References
PMID 15489334, PMID 11780052, PMID 9020840, PMID 12500905, PMID 9195991, PMID 9049631, PMID 9887327, PMID 10906137, PMID 19351884

Protein: Eyes absent homolog 2 (gene EYA2, UniProt O00167, HMDBP08721, locus 20q13.1)